Type: complex
Organism: Homo sapiens

Curated causal relations that act on it:
1. ZFP36 (mRNA decay activator protein ZFP36) up-regulates the activity of [this complex] by relocalization.
  Evidence (PMID 30917308; Homo sapiens): A key factor in this regulation is tristetraprolin (TTP), an RNA-binding protein (RBP) that recruits RNA-destabilizing factors and the translation inhibitory complex 4EHP-GIGYF1/2 to AU-rich element (ARE)-containing mRNAs
2. EIF4E2 (Eukaryotic translation initiation factor 4E type 2) is a component of [this complex].
  Evidence (PMID 30917308; Homo sapiens): 4EHP forms complexes with the GYF domain-containing proteins GIGYF1 and GIGYF2, which are critical for this translational repression
3. GIGYF1 (GRB10-interacting GYF protein 1) is a component of [this complex].
  Evidence (PMID 30917308; Homo sapiens): 4EHP forms complexes with the GYF domain-containing proteins GIGYF1 and GIGYF2, which are critical for this translational repression

Regulated entity: EIF4E2/GIGYF1 complex
Identifier: SIGNOR-C256
Members: EIF4E2, GIGYF1